extracellular matrix protein 1
KEGG ortholog K23867
Symbol: ECM1

## Diseases
* Lipoid proteinosis (H00883)

## Functional classification
* KEGG Orthology (KO) > Not Included in Pathway or Brite > Unclassified: signaling and cellular processes > Signaling proteins

## Genes in model organisms
* Homo sapiens (human): ECM1
* Mus musculus (house mouse): Ecm1
* Rattus norvegicus (rat): Ecm1
* Danio rerio (zebrafish): ecm1b

## References
* Smits P et al. The human extracellular matrix gene 1 (ECM1): genomic structure, cDNA cloning, expression pattern, and chromosomal localization. Genomics 45:487-95 (1997) PMID:9367673
